Reaction: NADH + sanguinarine = dihydrosanguinarine + NAD(+)
Mass and charge balanced.
Compounds:
- NADH (MNXM10; chebi:57945), C21H27N7O14P2, charge -2, SMILES NC(=O)C1=CN([C@@H]2O[C@H](COP(=O)([O-])OP(=O)([O-])OC[C@H]3O[C@@H](N4C=NC5=C4N=CN=C5N)[C@H](O)[C@@H]3O)[C@@H](O)[C@H]2O)C=CC1
- sanguinarine (MNXM4103; chebi:17183), C20H14NO4, charge 1, SMILES C[N+]1=C2C3=C(C=CC2=C2C=CC4=C(OCO4)C2=C1)C=C1OCOC1=C3
- dihydrosanguinarine (MNXM1821; chebi:17209), C20H15NO4, charge 0, SMILES CN1CC2=C(C=CC3=C2OCO3)C2=CC=C3C=C4OCOC4=CC3=C21
- NAD(+) (MNXM8; chebi:57540), C21H26N7O14P2, charge -1, SMILES NC(=O)C1=CC=C[N+]([C@@H]2O[C@H](COP(=O)([O-])OP(=O)([O-])OC[C@H]3O[C@@H](N4C=NC5=C4N=CN=C5N)[C@H](O)[C@@H]3O)[C@@H](O)[C@H]2O)=C1

The same reaction in each source database:
- KEGG: Dihydrosanguinarine + NAD+ <=> Sanguinarine + NADH + H+
- Rhea: dihydrosanguinarine + NAD(+) = sanguinarine + NADH
- ModelSEED: NADH + Sanguinarine = NAD + Dihydrosanguinarine

Names: dihydrosanguinarine:NAD+ oxidoreductase; RXN-9276.c.metaexp.NAD_NADH; sanguinarine reductase
EC numbers: 1.3.1.107 (sanguinarine reductase)
Source identifiers: KEGG R10798, Rhea 41660, ModelSEED rxn37410
MetaNetX MNXR114114
